Organism: Escherichia coli K-12 MG1655
EC: 5.2.1.8
Location: Cytoplasm
General function: Posttranslational modification, protein turnover, chaperones
Specific function: PPIases accelerate the folding of proteins. It catalyzes the cis-trans isomerization of proline imidic peptide bonds in oligopeptides

Reactions:
Peptidylproline (omega = 180) <=> Peptidylproline (omega = 0)

Gene Ontology:
Function: catalytic activity; cis-trans isomerase activity; isomerase activity; peptidyl-prolyl cis-trans isomerase activity
Process: cellular protein metabolic process; macromolecule metabolic process; metabolic process; protein folding; protein metabolic process

References:
PMID 1864365, PMID 9278503, PMID 1606970, PMID 2007139, PMID 16738553, PMID 8601841, PMID 9298646, PMID 9600841

Protein: Peptidyl-prolyl cis-trans isomerase B (ppiB, b0525, UniProt P23869); also called PPIase B, Rotamase B